Glyoxylate cycle in Brucella suis (strain ATCC 23445 / NCTC 10510)

Class: Carbohydrate metabolism

Sub-pathway: (S)-malate from isocitrate
Step 2 of 2: Malate synthase G, gene glcB (BSUIS_B1126), UniProt A9WWC9, EC 2.3.3.9
  glyoxylate + acetyl-CoA + H2O = (S)-malate + CoA + H(+) [RHEA:18181]
  Cofactors: Mg(2+)
  Location: Cytoplasm
  Function: Involved in the glycolate utilization. Catalyzes the condensation and subsequent hydrolysis of acetyl-coenzyme A (acetyl-CoA) and glyoxylate to form malate and CoA.
  Evidence for the pathway: by sequence model
